MNXR118900: reaction in the MetaNetX namespace

Reaction: UDP-2-acetamido-2,6-dideoxy-beta-L-arabino-hex-4-ulose (MNXM1784) = UDP-2-acetamido-2,6-dideoxy-alpha-D-xylo-hex-4-ulose (MNXM741286)
Mass and charge balanced.
EC numbers: 5.1.3; 5.1.3.-

The same reaction in each source database:
- KEGG R12554: UDP-2-acetamido-2,6-dideoxy-beta-L-arabino-hexos-4-ulose <=> UDP-2-acetamido-4-dehydro-2,6-dideoxyglucose
- MetaCyc RXN-14758: UDP-2-acetamido-2,6-dideoxy-alpha-D-xylo-hex-4-ulose = UDP-2-acetamido-2,6-dideoxy-beta-L-arabino-hex-4-ulose
- Rhea 30827: UDP-2-acetamido-2,6-dideoxy-alpha-D-xylo-hex-4-ulose = UDP-2-acetamido-2,6-dideoxy-beta-L-arabino-hex-4-ulose
- ModelSEED rxn48438: UDP-2-acetamido-2,6-dideoxy-alpha-D-xylo-4-hexulose = UDP-2-acetamido-2,6-dideoxy-beta-L-arabino-hexos-4-ulose
